2-naphthol
Oryctolagus cuniculus, Comparative Toxicogenomics Database, MeSH C028405

Interactions in context:
- UGT1A7 protein results in increased glucuronidation of 2-naphthol (PMID 9264550)
